Organism: Mus musculus
Source: CORUM
Cell line: embryonic heart
Purification: anti tag coimmunoprecipitation
Reference: PMID 24024827

Subunits (2):
- Tbx20 (T-box 20): T-box transcription factor TBX20
- Tle3 (transducin-like enhancer of split 3): Transducin-like enhancer protein 3

Complex: Tbx20-Tle3 repressor complex
This demonstrates that Tbx20 assembles a TLErepressor complex in the embryonic heart at the time at which Tbx20 functions in cardiac development.
Functions: negative regulation of transcription, DNA-templated; heart development
